One subsystem of Ankrah2021 - Genome scale metabolic model of Drosophila gut microbe Lactobacillus plantarum (BioModels MODEL2002040006), a genome-scale metabolic model of Lactiplantibacillus plantarum: 4 reactions and 3 genes.

- trans-Hexadec-2-enoyl-[acyl-carrier protein] <=> cis-Hexadec-2-enoyl-[acyl-carrier protein] in the cytoplasm. Fatty acid enoyl isomerase FabM reaction, encoded by non-geneassociatedreaction.
- trans-Octadec-2-enoyl-[acyl-carrier-protein] <=> cis-Octadec-2-enoyl-[acyl-carrier-protein] in the cytoplasm. Fatty acid enoyl isomerase FabM reaction 181, encoded by non-geneassociatedreaction.
- Acetyl-CoA + H+ + Malonyl-[acyl-carrier protein] => Acetoacetyl-[acyl-carrier protein] + CO2 + CoA in the cytoplasm. Beta ketoacyl ACP synthase III, encoded by LpDm1_0862 or LpDm1_2843.
- 2 Acetyl-CoA <=> Acetoacetyl-CoA + CoA in the cytoplasm. Acetyl-CoA C-acetyltransferase (EC 2.3.1.9), encoded by non-geneassociatedreaction.

Subsystem: Fatty acid metabolism